Pathway: UMP biosynthesis via salvage pathway
Organism: Lysinibacillus sphaericus (strain C3-41)

Class: Pyrimidine metabolism

Sub-pathway: UMP from uracil
Step 1 of 1: Uracil phosphoribosyltransferase, gene upp (Bsph_1007), UniProt B1HM47, EC 2.4.2.9
  UMP + diphosphate = 5-phospho-alpha-D-ribose 1-diphosphate + uracil [RHEA:13017]
  Cofactors: Mg(2+)
  Regulation: Allosterically activated by GTP.
  Function: Catalyzes the conversion of uracil and 5-phospho-alpha-D-ribose 1-diphosphate (PRPP) to UMP and diphosphate.
  Evidence for the pathway: by sequence model
